artPIQM
Escherichia coli K-12 MG1655, RegulonDB 14.5

Location: 900866-903734, reverse strand
Promoter sequences: the transcription start is the capital letter

Genes in order:
1. artP (b0864): L-arginine ABC transporter ATP binding subunit
2. artI (b0863): putative ABC transporter periplasmic binding protein ArtI
3. artQ (b0862): L-arginine ABC transporter membrane subunit ArtQ
4. artM (b0861): L-arginine ABC transporter membrane subunit ArtM

Transcription units:
- artP, artI, artQ, artM, from promoter artPp1 (sigma38), start -81 from artP, sequence ccgcccccgttattttgtgctatgtttattgaataatgcgctttgcttttaacttttaaaGcagaaatattgcataattat; ends at a mapped terminator. Weak evidence, PMID 8801422.
- artP, artI, artQ, artM, from promoter artPp2 (sigma38), start -102 from artP, sequence gacatttatgctcgccgaccaccgcccccgttattttgtgctatgtttattgaataatgcGctttgcttttaacttttaaa; ends at a mapped terminator. Weak evidence, PMID 8801422.
- artP, artI, artQ, artM, from promoter artPp3 (sigma38), start -109 from artP, sequence gaatgccgacatttatgctcgccgaccaccgcccccgttattttgtgctatgtttattgaAtaatgcgctttgcttttaac; ends at a mapped terminator. Weak evidence, PMID 8801422.
- artP, artI, artQ, artM, from promoter artPp (sigma70), start -35 from artP, sequence ttttaacttttaaagcagaaatattgcataattattctgtcaaaggtactatcttcgaccTcaatagctatcagactgcca; repressed by ArgR; ends at a mapped terminator. Weak evidence, PMID 8501075, 8801422.
